MNXR192329: azobenzene reductase

Reaction: 2 NADH + Methyl red + H(+) = anthranilate + N,N-dimethyl-1,4-phenylenediamine + 2 NAD(+)
Mass and charge balanced.
EC numbers: 1.7; 1.7.1.6 (azobenzene reductase)

The same reaction in each source database:
- SABIO-RK 9591: 2 NADH + 2 H+ + Methyl red = 2 NAD+ + Anthranilate + N,N-Dimethyl-1,4-phenylenediamine
